Caption: The non-canonical Wnt signaling pathway. Two β-catenin independent Wnt signaling pathways have been reported. The planar cell polarity (PCP) pathway is triggered by Wnt5 and Wnt11. Wnt5/11 binds Frizzled leading to the activation of a trimeric G protein that induces the activation of disheveled and DAAM. Together these proteins trigger the activation of the small GTPases RHOA and RAC-1 that leads to the activation of the kinases JUN kinase (JNK) and ROCK. These signaling pathways are involved in cell adhesion, migration, and cell cytoskeleton organization. The stress response pathway involves the activation of JNK, which phosphorylates the transcriptional factors AP-1 and JUN leading to their translocation to the nucleus to regulate gene expression (left). The Wnt/Ca2+signaling pathway is triggered by Wnt5–FZD-2. The activation of this pathway is mediated through G proteins, which induces the phospholipase C activation, leading to the hydrolysis of PIP2 into DAG and IP3. The IP3 induces the release of intracellular Ca++, activation of calcineurin, and CAMKII. The active calcineurin induces the nuclear factor of activated T cells (NFAT) activation. Intracellular calcium as well as DAG activates protein kinase C (PKC) increasing the activity of calcineurin triggering the translocation of the transcriptional factor NFAT to the nucleus. Similarly, PKC induces the activation and translocation of NFκB to the nucleus (right).
Paper: Activation of the Wnt Pathway by Mycobacterium tuberculosis: A Wnt–Wnt Situation. Tomás Villaseñor, et al. Front Immunol. 2017;8:50. PMC5285348, F4
Pathway figure: Non-canonical Wnt signaling pathway
